SVIP (Homo sapiens): relations recorded in Comparative Toxicogenomics Database
Gene-to-gene relations here were derived automatically, often by joining two papers through a shared chemical. They need not mean that one gene acts on the other.

SVIP has its expression controlled by NOG [PMID 27188386]; TGFB1 [PMID 30165855].
SVIP is affected by 17beta-estradiol [PMID 30165855]; 2,3,7,8-tetrachlorodibenzodioxine [PMID 22298810]; all-trans-retinoic acid [PMID 21934132]; benzo[a]pyrene [PMID 27901495]; cyclosporin A [PMID 20106945, 25562108]; dicrotophos [PMID 28302478]; dorsomorphin [PMID 27188386]; phenylmercury acetate [PMID 26272509, 27188386]; potassium chromate [PMID 22714537]; quercetin [PMID 21632981]; torcetrapib [PMID 23228038]; trichostatin A [PMID 24935251, 26272509, 27188386]; valproic acid [PMID 19136453, 23179753, 24383497, 24935251, 25979313, 26272509 and 3 more]; vorinostat [PMID 27188386].